Compound: 3-Hydroxy-OPC8-CoA
KEGG compound C16329

[Properties]
  Formula: C39H64N7O19P3S
  Exact mass: 1059.3191
  Mol weight: 1059.95

[Reactions]
  3-Hydroxy-OPC8-CoA <=> trans-2-Enoyl-OPC8-CoA + H2O (R07889, EC 4.2.1.17, 4.2.1.74)
  3-Hydroxy-OPC8-CoA + NAD+ <=> 3-Oxo-OPC8-CoA + NADH + H+ (R07890, EC 1.1.1.211, 1.1.1.35)

[Cross-references]
  PubChem: 47205637
  ChEBI: 80450
  J-GLOBAL: J2.801.817G
